MNXR179052: TRANS-RXNBWI-115572.ce.maizeexp.GDP_GDP

Reaction: PMF (MNXM01) [side 1] + GDP (MNXM1103285) [side 1] = PMF (MNXM01) [side 2] + GDP (MNXM1103285) [side 2]
Mass and charge balanced. Transport between compartments.
Compounds:
- PMF (MNXM01; mnx:PMF), H, charge 1, SMILES [H+]
- GDP (MNXM1103285; chebi:58189), C10H12N5O11P2, charge -3, SMILES NC1=NC2=C(N=CN2[C@@H]2O[C@H](COP(=O)([O-])OP(=O)([O-])[O-])[C@@H](O)[C@H]2O)C(=O)N1

The same reaction in each source database:
- ModelSEED rxn29867 (TRANS-RXNBWI-115572.ce.maizeexp.GDP_GDP): GDP [outside] + H+ [outside] = GDP [inside] + H+ [inside]
- VMH HMR_7743: h [cytosol] + GDP [cytosol] => h [Golgi] + GDP [Golgi]
